Data on one enzyme class from the literature (BRENDA)

Barbier, T.; Collard, F.; Zuniga-Ripa, A.; Moriyon, I.; Godard, T.; Becker, J.; Wittmann, C.; Van Schaftingen, E.; Letesson, J.J. Erythritol feeds the pentose phosphate pathway via three new isomerases leading to D-erythrose-4-phosphate in Brucella (2014), Proc. Natl. Acad. Sci. USA, 111, 17815-17820.
Organisms: Brucella sp.
Natural substrates and products: L-erythritol 4-phosphate + FAD -> L-3-tetrulose 4-phosphate + FADH2; L-erythritol 4-phosphate + NAD+ -> L-3-tetrulose 4-phosphate + NADH + H+
Cofactors: FAD; NAD+
Cloning: expressed in Escherichia coli BL21pLysS cells

Enzyme: EC 1.1.1.B58: L-erythritol 4-phosphate dehydrogenase.
Class: Oxidoreductases > Acting on the CH-OH group of donors > With NAD+ or NADP+ as acceptor
Synonyms: eryB
Barbier 2014, Names used: eryB